BAI1-associated protein 3
KEGG ortholog K15621
Symbol: BAIAP3

## Pathways
Transcriptional misregulation in cancer (map05202)

## Genes in model organisms
Homo sapiens (human): BAIAP3
Mus musculus (house mouse): Baiap3
Drosophila melanogaster (fruit fly): unc-13-4A
Caenorhabditis elegans (nematode): F54G2.1
Rattus norvegicus (rat): Baiap3
Danio rerio (zebrafish): baiap3

## References
Palmer RE et al. Induction of BAIAP3 by the EWS-WT1 chimeric fusion implicates regulated exocytosis in tumorigenesis. Cancer Cell 2:497-505 (2002) PMID:12498718
